1-Methyl-4-phenyl-1,2,3,6-tetrahydropyridine
Macaca mulatta, Comparative Toxicogenomics Database, MeSH D015632

Interactions in context:
- [1-Methyl-4-phenyl-1,2,3,6-tetrahydropyridine co-treated with Levodopa] results in increased phosphorylation of GRM1 protein (PMID 20808799)
- [1-Methyl-4-phenyl-1,2,3,6-tetrahydropyridine co-treated with Levodopa] results in increased phosphorylation of MAPK1 protein (PMID 20808799)
- [1-Methyl-4-phenyl-1,2,3,6-tetrahydropyridine co-treated with Levodopa] results in increased phosphorylation of MAPK3 protein (PMID 20808799)
- [1-Methyl-4-phenyl-1,2,3,6-tetrahydropyridine co-treated with Levodopa] results in increased phosphorylation of PPP1R1B protein (PMID 20808799)
